A model of the molecular pathway regulating the proliferation of neuroendocrine cells
Neuroendocrine differentiation of prostate cancer. Zhen Li, et al. Asian J Androl. 2013 May 6;15(3):328-332. PMC3739654, F4

A model of the molecular pathway regulating the proliferation of neuroendocrine cells. The left panel shows a neuroendocrine cell in benign prostate and prostatic adenocarcinoma. Autocrine stimulation of CXCR2 by IL-8 activates P53 and inhibits cell proliferation. On the right is a NE tumor cell in prostatic small cell carcinoma. A p53 mutation inactivates the IL-8/CXCR2/p53 pathway and removes a major growth inhibitory signal, leading to rapid proliferation of the NE cell.

Text mining of the figure suggests these Homo sapiens genes: TP53, CXCL8, CXCR2
